Left side:
- (2E)-geranyl diphosphate [geranyl diphosphate(3−)]: CHEBI:58057; formula C10H17O7P2, charge -3; SMILES CC(C)=CCC/C(C)=C/COP(=O)([O-])OP(=O)([O-])[O-]
Right side:
- alpha-pinene [α-pinene]: CHEBI:36740; formula C10H16, charge 0; SMILES CC1=CCC2CC1C2(C)C
- diphosphate [diphosphate(3−)]: CHEBI:33019; formula HO7P2, charge -3; SMILES O=P([O-])([O-])OP(=O)([O-])O
Reaction SMILES (left to right): CC(C)=CCC/C(C)=C/COP(=O)([O-])OP(=O)([O-])[O-]>>CC1=CCC2CC1C2(C)C.O=P([O-])([O-])OP(=O)([O-])O
Status: approved, chemically balanced.

Enzymes curated in Swiss-Prot (12 proteins, 9 organisms):
- Chamaecyparis formosensis (Formosan cypress) (Cupressus formosensis): Pin, Alpha pinene synthase, chloroplastic (C3RSF5; physiological direction left-to-right; experimental)
- Coffea arabica (Arabian coffee): TPS1, Limonene synthase, chloroplastic (A0A6P6W6H5; physiological direction left-to-right; experimental; PMID:23398891)
- Hedychium coronarium (White butterfly ginger-lily): TPS7, Monoterpene synthase 7, chloroplastic (W6HUT3; physiological direction left-to-right; experimental; PMID:25056927)
- Lavandula pedunculata subsp. lusitanica (French lavender): PINS, Alpha pinene synthase, chloroplastic (T1RR71; physiological direction left-to-right; experimental; PMID:24943828); FENS, (-)-endo-fenchol synthase, chloroplastic (T1RRR9; physiological direction left-to-right; experimental; PMID:24943828)
- Lavandula stoechas (Butterfly lavender): FENS, (-)-endo-fenchol synthase, chloroplastic (T1RRJ4; physiological direction left-to-right; experimental; PMID:24943828); PINS, Alpha pinene synthase, chloroplastic (T1RRL8; physiological direction left-to-right; by similarity)
- Lavandula viridis (Green lavender): FENS, (-)-endo-fenchol synthase, chloroplastic (T1RR72; physiological direction left-to-right; experimental; PMID:24943828); PINS, Alpha pinene synthase, chloroplastic (T1RRI8; physiological direction left-to-right; experimental; PMID:24943828)
- Nicotiana langsdorffii (Langsdorff's tobacco): TER, Terpineol synthase, chloroplastic (H2ELN1; physiological direction left-to-right; experimental; PMID:21527560)
- Nicotiana suaveolens (Australian tobacco): CIN, 1,8-cineol synthase, chloroplastic (A5Y5L5; physiological direction left-to-right; experimental; PMID:17611797)
- Salvia fruticosa (Greek sage): CinS1, Cineole synthase 1, chloroplastic (A6XH05; physiological direction left-to-right; experimental; PMID:17557809)

These participants make up RHEA:25662: (2E)-geranyl diphosphate = alpha-pinene + diphosphate
Cross-references: MetaCyc RXN-5106; KEGG R05765
Comment: Published in: Benabdelkader T., Guitton Y., Pasquier B., Magnard J.L., Jullien F., Kameli A., and Legendre L. Functional characterization of terpene synthases and chemotypic variation in three lavender species of section Stoechas. Physiol. Plant. (2015) 153:43-57. DOI: 10.1111/ppl.12241 Chu F.-H., Kuo P.-M., Chen Y.-R., and Wang S.-Y. Cloning and characterization of alpha-pinene synthase from Chamaecyparis formosensis Matsum. Holzforschung (2009) 63: 69-74. DOI: 10.1515/HF.2009.019
General form of 2 reaction(s):
- (2E)-geranyl diphosphate = (1S,5S)-alpha-pinene + diphosphate (RHEA:25488)
- (2E)-geranyl diphosphate = (1R,5R)-alpha-pinene + diphosphate (RHEA:32575)
